One subsystem of Berzins2022 - Crypthecodinium cohnii medium scale model (BioModels MODEL2112300001), a genome-scale metabolic model of Crypthecodinium cohnii: 5 reactions.

1. succinate:quinone oxidoreductase[m], EC 1.3.5.1, 1.3.5.4
   Quinone [cytoplasm] + Succinate [mitochondrion] ⇌ Hydroquinone (C15603) [cytoplasm] + Fumarate [mitochondrion]
   Rhea 40526; KEGG R02164
   Note: Included by getKEGGModelForOrganism (using HMMs)

2. Acetolactate synthase, EC 2.2.1.6
   CO2 + (S)-2-Acetolactate ⇌ 2 Pyruvate  (cytoplasm)
   Rhea 25252; KEGG R00226
   Note: Included by getKEGGModelForOrganism (using HMMs)

3. 3-Hydroxybutanoate:NAD+ oxidoreductase, mitochondria, EC 1.1.1.30
   NAD+ + (R)-3-Hydroxybutanoate ⇌ Acetoacetate + H+ + NADH  (mitochondrion)
   Rhea 20524; KEGG R01361
   Note: Included by getKEGGModelForOrganism (using HMMs)

4. Butanoyl-CoA:oxygen 2-oxidoreductase, EC 1.3.3.6, 1.3.8.1, 1.3.8.7, 1.3.99.-
   FAD + Butanoyl-CoA ⇌ Crotonoyl-CoA + FADH2  (cytoplasm)
   Rhea 30734; KEGG R01175
   Note: Included by getKEGGModelForOrganism (using HMMs)

5. 2-Hydroxyglutarate:(acceptor) 2-oxidoreductase, EC 1.1.99.2
   FAD + 2-Hydroxyglutarate ⇌ 2-Oxoglutarate + FADH2  (cytoplasm)
   Rhea 25264; KEGG R03534
   Note: Included by getKEGGModelForOrganism (using HMMs)

Subsystem: Butanoate metabolism